3-hydroxyacyl-CoA dehydrogenase type-2 (gene HSD17B10, UniProt O02691, BMDBP00961)

Organism: Bos taurus
Type: enzyme
EC: 1.1.1.35, 1.1.1.62, 1.1.1.239, 1.1.1.178, 1.1.1.53, 1.1.1.159
General function: Lipid transport and metabolism
Specific function: Mitochondrial dehydrogenase that catalyzes the beta-oxidation at position 17 of androgens and estrogens and has 3-alpha-hydroxysteroid dehydrogenase activity with androsterone. Catalyzes the third step in the beta-oxidation of fatty acids. Carries out oxidative conversions of 7-alpha-OH and 7-beta-OH bile acids. Also exhibits 20-beta-OH and 21-OH dehydrogenase activities with C21 steroids. By interacting with intracellular amyloid-beta, it may contribute to the neuronal dysfunction associated with Alzheimer disease (AD). Essential for structural and functional integrity of mitochondria.; FUNCTION: In addition to mitochondrial dehydrogenase activity, moonlights as a component of mitochondrial ribonuclease P, a complex that cleaves tRNA molecules in their 5'-ends. Together with HSD17B10/MRPP2, forms a subcomplex of the mitochondrial ribonuclease P, named MRPP1-MRPP2 subcomplex, which displays functions that are independent of the ribonuclease P activity. The MRPP1-MRPP2 subcomplex catalyzes the formation of N(1)-methylguanine and N(1)-methyladenine at position 9 (m1G9 and m1A9, respectively) in tRNAs; HSD17B10/MRPP2 acting as a non-catalytic subunit. The MRPP1-MRPP2 subcomplex also acts as a tRNA maturation platform: following 5'-end cleavage by the mitochondrial ribonuclease P complex, the MRPP1-MRPP2 subcomplex enhances the efficiency of 3'-processing catalyzed by ELAC2, retains the tRNA product after ELAC2 processing and presents the nascent tRNA to the mitochondrial CCA tRNA nucleotidyltransferase TRNT1 enzyme.

Reactions:
2-Methyl-3-hydroxybutyryl-CoA + NAD <=> 2-Methylacetoacetyl-CoA + NADH

Associated metabolites:
NAD; 2-Methylacetoacetyl-CoA; 2-Methyl-3-hydroxybutyryl-CoA; NADH